Regulation of hemopoiesis enabled by zmiz1a Drer
GO-CAM causal activity model. Organism: Danio rerio.
Gene products: zmiz1a

Activities:
1. activity of zmiz1a [mutant phenotype: PMID 34453946]
   is causally upstream of or within regulation of hemopoiesis [mutant phenotype: PMID 34453946]